MNXR136699: Monophenol,L-dopa:oxygen oxidoreductase

Reaction: AH2 (MNXM1102421) + O2 (MNXM735438) + (S)-N-methylcoclaurine (MNXM934) = (S)-3'-hydroxy-N-methylcoclaurine (MNXM1452) + A (MNXM35) + H2O (WATER)
Not balanced or not checked.
Compounds:
- AH2 (MNXM1102421; seedM:cpd11610)
- O2 (MNXM735438; chebi:15379), O2, charge 0, SMILES O=O
- (S)-N-methylcoclaurine (MNXM934; chebi:57993), C18H22NO3, charge 1, SMILES COC1=CC2=C(C=C1O)[C@H](CC1=CC=C(O)C=C1)[NH+](C)CC2
- (S)-3'-hydroxy-N-methylcoclaurine (MNXM1452; chebi:58010), C18H22NO4, charge 1, SMILES COC1=CC2=C(C=C1O)[C@H](CC1=CC=C(O)C(O)=C1)[NH+](C)CC2
- A (MNXM35; chebi:13193), H4*, charge 0, SMILES [H][*]([H])([H])[H]
- H2O (WATER; mnx:WATER), H2O, charge 0, SMILES [H]O[H]
EC numbers: 1.14.18.1 (tyrosinase)

The same reaction in each source database:
- ModelSEED rxn11615 (Monophenol,L-dopa:oxygen oxidoreductase; R04693): O2 + (S)-N-Methylcoclaurine + AH2 = H2O + (S)-3'-Hydroxy-N-methylcoclaurine + A
